Fructose and mannose metabolism in Pseudomonas aeruginosa UCBPP-PA14
Subsystem of Pseudomonas aeruginosa UCBPP-PA14 (BioModels MODEL2106110001), a genome-scale metabolic model of Pseudomonas aeruginosa UCBPP-PA14. It holds 10 reactions and 9 genes.

1. mannitol 2-dehydrogenase, EC 1.1.1.11, 1.1.1.67
   NAD + D-Mannitol ⇌ NADH + H+ + D-Fructose  (cytosol)
   Genes: mtlD [PA14_34360]

2. Mannitol-1-phosphate 5-dehydrogenase, EC 1.1.1.17
   NAD + D-mannitol-1-phosphate ⇌ NADH + H+ + D-fructose-6-phosphate  (cytosol)
   Genes: mtlD [PA14_34360]

3. Mannose-6-phosphate isomerase, EC 5.3.1.8
   D-mannose-6-phosphate ⇌ D-fructose-6-phosphate  (cytosol)
   Genes: wbpW [PA14_71970] or algA [PA14_18380]

4. GDP-4-dehydro-6-deoxy-D-mannose reductase, EC 1.1.1.135, 1.1.1.187, 1.1.1.271, 1.1.1.281, 2.6.1.102, 4.2.1.47
   NADP + GDP-D-rhamnose ⇌ NADPH + H+ + GDP-4-dehydro-D-rhamnose  (cytosol)
   Genes: rmd [PA14_72000]

5. L-fuculose 1-phosphate aldolase, EC 4.1.2.17
   L-Fuculose1-phosphate ⇌ Glycerone-phosphate + L-Lactaldehyde  (cytosol)
   Genes: PA14_42740

6. fructose-1-phosphate kinase, EC 2.7.1.56
   ATP + D-fructose-1-phosphate ⇌ ADP + D-fructose-1,6-bisphosphate  (cytosol)
   Genes: fruK [PA14_18260]

7. Phosphomannomutase, EC 5.4.2.8
   D-mannose-6-phosphate ⇌ D-Mannose1-phosphate  (cytosol)
   Genes: algC [PA14_70270]

8. Mannose-1-phosphate guanylyltransferase (GDP), EC 2.7.7.22
   GDP + D-Mannose1-phosphate ⇌ Phosphate + H+ + GDP-mannose  (cytosol)
   Genes: wbpW [PA14_71970] or algA [PA14_18380]
   Note: *JAB 12/04/14 - removed unique PAO1 gene for PA14 model

9. GDP-mannose 6-dehydrogenase, EC 1.1.1.132
   H2O + 2 NAD + GDP-mannose ⇌ 2 NADH + 3 H+ + GDP-D-mannuronate  (cytosol)
   Genes: algD [PA14_18580]

10. GDP-D-mannose dehydratase, EC 4.2.1.47
   GDP-mannose → H2O + GDP-4-dehydro-D-rhamnose  (cytosol)
   Genes: gmd [PA14_71990]

Genes: mtlD, algD, rmd, wbpW, algA, PA14_42740, fruK, algC, gmd